Caption: Isoprenol and prenol biosynthesis pathway. The heterogenous pathway that was introduced into E. coli is indicated by the red line. The black arrow represents the MVA upper pathway, the blue arrow represents the MVA lower pathway, and the purple arrow represents the isopentenol forming pathway. HMG-CoA, 3-hydroxy-3-methylglutaryl-coenzyme A; HMGS, HMG-CoA synthase; HMGR, HMG-CoA reductase; MK, mevalonate kinase; MKK, phosphomevalonate kinase; MVD, mevalonate pyrophosphate decarboxylase; IDI, isopentenyl pyrophosphate:dimethylallyl pyrophosphate isomerase.
Paper: Metabolic engineering of Escherichia coli for high-specificity production of isoprenol and prenol as next generation of biofuels. Yanning Zheng, et al. Biotechnol Biofuels. 2013;6:57-57. PMC3654967, F1
Pathway figure: Isoprenol and prenol biosynthesis pathway
